Pathway: D-alanine biosynthesis
Organism: Pseudomonas fluorescens

Class: Amino-acid biosynthesis

Sub-pathway: D-alanine from L-alanine
Step 1 of 1: Alanine racemase, UniProt P33162, EC 5.1.1.1
  L-alanine = D-alanine [RHEA:20249] PMID:7763424
  Cofactors: pyridoxal 5'-phosphate
